(25S)-26-carboxycholesterol (cpd35933) in ModelSEED biochemistry

formula C27H43O3, charge -1, mass 415.635; SMILES C[C@H](CCC[C@H](C)C(=O)[O-])[C@H]1CC[C@H]2[C@@H]3CC=C4C[C@@H](O)CC[C@]4(C)[C@H]3CC[C@]12C; InChIKey WVXOMPRLWLXFAP-DDMWTQRYSA-M

Synonyms: (25S)-3beta-hydroxy-5-cholestenoate; (25S)-3beta-hydroxycholest-5-en-26-oate; (3beta,25S)-3-hydroxycholest-5-en-26-oate

MetaCyc CPD-19072; ChEBI 71567

Formed in:
- 3 O2 + 5 H+ + Cholesterol + 6 Reduced-ferredoxins <=> 4 H2O + 6 Oxidized-ferredoxins + (25S)-26-carboxycholesterol (rxn42236, EC 1.14.15.29)
- O2 + H+ + 2 Reduced-ferredoxins + (25S)-26-oxocholesterol <=> H2O + 2 Oxidized-ferredoxins + (25S)-26-carboxycholesterol (rxn47056)
Consumed in:
- ATP + CoA + (25S)-26-carboxycholesterol <=> PPi + AMP + (25S)-3beta-hydroxy-5-cholestenoyl-CoA (rxn51816)